Nakano2010_Synaptic_Plasticity (BioModels MODEL1101170000) (part 1 of 3)

Publication: PMID 20169176

This is an SBML version of the model described in: A kinetic model of dopamine- and calcium-dependent striatal synaptic plasticity.
Nakano T, Doi T, Yoshimoto J, Doya K. PLoS Comput Biol. 2010 Feb 12;6(2):e1000670. PMID: 20169176 ; DOI: 10.1371/journal.pcbi.1000670
Abstract:
Corticostriatal synapse plasticity of medium spiny neurons is regulated by glutamate input from the cortex and dopamine input from the substantia nigra. While cortical stimulation alone results in long-term depression (LTD), the combination with dopamine switches LTD to long-term potentiation (LTP), which is known as dopamine-dependent plasticity. LTP is also induced by cortical stimulation in magnesium-free solution, which leads to massive calcium influx through NMDA-type receptors and is regarded as calcium-dependent plasticity. Signaling cascades in the corticostriatal spines are currently under investigation. However, because of the existence of multiple excitatory and inhibitory pathways with loops, the mechanisms regulating the two types of plasticity remain poorly understood. A signaling pathway model of spines that express D1-type dopamine receptors was constructed to analyze the dynamic mechanisms of dopamine- and calcium-dependent plasticity. The model incorporated all major signaling molecules, including dopamine- and cyclic AMP-regulated phosphoprotein with a molecular weight of 32 kDa (DARPP32), as well as AMPA receptor trafficking in the post-synaptic membrane. Simulations with dopamine and calcium inputs reproduced dopamine- and calcium-dependent plasticity. Further in silico experiments revealed that the positive feedback loop consisted of protein kinase A (PKA), protein phosphatase 2A (PP2A), and the phosphorylation site at threonine 75 of DARPP-32 (Thr75) served as the major switch for inducing LTD and LTP. Calcium input modulated this loop through the PP2B (phosphatase 2B)-CK1 (casein kinase 1)-Cdk5 (cyclin-dependent kinase 5)-Thr75 pathway and PP2A, whereas calcium and dopamine input activated the loop via PKA activation by cyclic AMP (cAMP). The positive feedback loop displayed robust bi-stable responses following changes in the reaction parameters. Increased basal dopamine levels disrupted this dopamine-dependent plasticity. The present model elucidated the mechanisms involved in bidirectional regulation of corticostriatal synapses and will allow for further exploration into causes and therapies for dysfunctions such as drug addiction.
The model was encoded from the supplemental material accompanying the article.
The stimuli used in the article are hard to implement in SBML, so right now the model does not reproduce the results given in the article.
Originally created by libAntimony v1.4 (using libSBML 3.4.1)

Compartments: spine (size 1e-15); extra_cellular (size 1)

Species
- DA [extra_cellular]: fixed
- R2C2 [spine]: initial 3.59
- R2C2_cAMP2 [spine]: initial 0.1
- R2C2_cAMP4 [spine]: initial 0.00488
- R2_cAMP4 [spine]: initial 0.69
- PKA_act [spine]: initial 0.06
- PKA_D75 [spine]: initial 1.23
- PKA_D75_137 [spine]: initial 0.05
- PP1_act [spine]: initial 2.3
- PP1_D34 [spine]: initial 0.24
- PP1_D34_137 [spine]: initial 0.03
- PP1_D34_75 [spine]: initial 5.3e-05
- PP1_D34_75_137 [spine]: initial 7.84e-06
- PP1_D [spine]: initial 0.24
- PP1_D75 [spine]: initial 5.32e-05
- PP1_D137 [spine]: initial 0.01
- PP1_D75_137 [spine]: initial 2.31e-06
- I1 [spine]: initial 0.68
- PP1_I1 [spine]: initial 0.01
- PP1_I1_p [spine]: initial 2.2
- I1_p [spine]: initial 0.000673
- CaNAB [spine]: initial 0.27
- CaNAB_Ca2 [spine]: initial 9.69
- CaNAB_Ca4 [spine]: initial 0.13
- CaM_Ca4_CaNAB [spine]: initial 0.000955
- CaM_Ca3_CaNAB [spine]: initial 0.01
- CaM_Ca2_CaNAB [spine]: initial 0.01
- CaMKII [spine]: initial 18.89
- CaMKII_CaM [spine]: initial 0.0029
- CaMKII_Thr286 [spine]: initial 0.33
- CaMKII_Thr306 [spine]: initial 0.01
- tot_CaM_CaMKII [spine]: initial 0.02; fixed
- tot_autonomous_CaMKII [spine]: initial 0.34; fixed
- CaMKII_Thr286p_CaM [spine]: initial 0.02
- CaMKII_Thr286_305 [spine]: initial 0.01
- CaMKII_act [spine]: initial 0.36; fixed
- basal_CaMKII [spine]: initial 2
- CaM_Ca2 [spine]: initial 0.21
- CaM_Ca3 [spine]: initial 0.00454
- CaM [spine]: initial 58.4
- CaM_Ca4 [spine]: initial 1.27e-05
- Cam_total [spine]: initial 58.61
- D [spine]: initial 34.97
- D34 [spine]: initial 0.01
- D137 [spine]: initial 1.37
- D75 [spine]: initial 9.92
- D34_75 [spine]: initial 2.36e-06
- D34_137 [spine]: initial 0.000455
- D34_75_137 [spine]: initial 1.07e-07
- D75_137 [spine]: initial 0.39
- B1 [spine]: initial 2.37
- B2 [spine]: initial 2.1
- PP2A_PKA [spine]: initial 0.01
- PP2A_Ca [spine]: initial 0.00121
- B1_2Ca [spine]: initial 0.000349
- PP2A [spine]: initial 0.42
- B2p [spine]: initial 0.02
- GluR [spine]: initial 0.02
- GluR_845p [spine]: initial 0.01
- GluR_831p_845p [spine]: initial 0.00146
- GluR_I_831p_845p [spine]: initial 0.01
- GluR_I_845p [spine]: initial 0.07
- GluR_I [spine]: initial 0.16
- Bulk_AMPAR [spine]: initial 9; fixed
- Anchor [spine]: initial 11.56
- D1R [spine]: initial 0.06
- D1R_Gs [spine]: initial 0.44
- D1R_DA [spine]: initial 0.000989
- D1R_DA_Gs [spine]: initial 0.000536
- Gs_GDP [spine]: initial 2.54
- bc [spine]: initial 0.03
- Gsa_GTP [spine]: initial 0.00107
- Gsa_GDP [spine]: initial 0.00418
- AC [spine]: initial 2.34
- AC_Gsa [spine]: initial 0.00193
- cAMP [spine]: initial 0.22
- ATP [spine]: initial 2000; fixed
- AC_Ca [spine]: initial 0.16
- ACGsa_Ca [spine]: initial 0.000128
- ACGsa_Ca_ATP [spine]: initial 0.00107
- AC_Gsa_ATP [spine]: initial 0.02
- PDE2 [spine]: initial 1.11
- PDE2_p [spine]: initial 0.86
- PDE1 [spine]: initial 3.98
- PDE1_CaM [spine]: initial 5.04e-06
- PP2C [spine]: initial 1.26
- CK1p [spine]: initial 0.48
- CK1 [spine]: initial 0.02
- CDK5p [spine]: initial 0.07
- CDK5 [spine]: initial 0.5
- PKA_act_I1 [spine]: initial 0.00883
- PKA_act_PP2A [spine]: initial 0.136
- PP2A_p [spine]: initial 0
- PKA_act_D [spine]: initial 0.941
- PKA_act_D137 [spine]: initial 0.0368
- PKA_act_GluR [spine]: initial 0.000567
- PKA_act_GluR_I [spine]: initial 0.00523
- PKA_act_PDE2 [spine]: initial 0.00956
- PDE1_cAMP [spine]: initial 0.0222
- PDE1_CaM_cAMP [spine]: initial 2.43e-07
- PDE2_cAMP [spine]: initial 0.0062
- PDE2_p_cAMP [spine]: initial 0.00962
- PP1_act_CaMKII_Thr286p_CaM [spine]: initial 0.00731
- PP1_act_CaMKII_Thr286 [spine]: initial 0.149
- PP1_act_CaMKII_Thr286_305 [spine]: initial 0.006
- PP1_act_CaMKII_Thr306 [spine]: initial 0.006
- PP1_act_GluR_831p_845p [spine]: initial 3.36e-05
- PP1_act_GluR_845p [spine]: initial 0.000191
- PP1_act_GluR_I_831p_845p [spine]: initial 0.000163
- PP1_act_GluR_I_845p [spine]: initial 0.00171
- PP2A_PKA_D75 [spine]: initial 0.237
- PP2A_PKA_D34_75 [spine]: initial 5.63e-08
- PP2A_PKA_D75_137 [spine]: initial 0.00928
- PP2A_PKA_D34_75_137 [spine]: initial 2.56e-09
- PP2A_PKA_GluR_831p_845p [spine]: initial 4.33e-07
- PP2A_PKA_GluR_845p [spine]: initial 2.46e-06
- PP2A_PKA_GluR_I_831p_845p [spine]: initial 2.1e-06
- PP2A_PKA_GluR_I_845p [spine]: initial 2.21e-05
- PP2A_Ca_D75 [spine]: initial 0.0323
- PP2A_Ca_D34_75 [spine]: initial 7.67e-09
- PP2A_Ca_D75_137 [spine]: initial 0.00126
- PP2A_Ca_D34_75_137 [spine]: initial 3.49e-10
- PP2A_Ca_GluR_831p_845p [spine]: initial 5.9e-08
- PP2A_Ca_GluR_845p [spine]: initial 3.35e-07
- PP2A_Ca_GluR_I_831p_845p [spine]: initial 2.86e-07
- PP2A_Ca_GluR_I_845p [spine]: initial 3.01e-06
- CaM_Ca2_CaNAB_Ca4 [spine]: initial 0
- CaM_Ca2_CaNAB_Ca4_D34 [spine]: initial 0.00502
- CaM_Ca2_CaNAB_Ca4_D34_75 [spine]: initial 1.1e-06
- CaM_Ca2_CaNAB_Ca4_D34_137 [spine]: initial 0.000212
- CaM_Ca2_CaNAB_Ca4_D34_75_137 [spine]: initial 5e-08
- CaM_Ca2_CaNAB_Ca4_PP1_D34 [spine]: initial 0.113
- CaM_Ca2_CaNAB_Ca4_PP1_D34_75 [spine]: initial 2.47e-05
- CaM_Ca2_CaNAB_Ca4_PP1_D34_137 [spine]: initial 0.0155
- CaM_Ca2_CaNAB_Ca4_PP1_D34_75_137 [spine]: initial 3.65e-06
- CaM_Ca2_CaNAB_Ca4_I1_p [spine]: initial 0.00279
- CaM_Ca2_CaNAB_Ca4_PP1_I1_p [spine]: initial 1.07e-06
- CaM_Ca2_CaNAB_Ca4_CK1p [spine]: initial 0.00151
- CaM_Ca3_CaNAB_Ca4 [spine]: initial 0
- CaM_Ca3_CaNAB_Ca4_D34 [spine]: initial 0.0101
- CaM_Ca3_CaNAB_Ca4_D34_75 [spine]: initial 2.21e-06
- CaM_Ca3_CaNAB_Ca4_D34_137 [spine]: initial 0.000427
- CaM_Ca3_CaNAB_Ca4_D34_75_137 [spine]: initial 1.01e-07
- CaM_Ca3_CaNAB_Ca4_PP1_D34 [spine]: initial 0.228
- CaM_Ca3_CaNAB_Ca4_PP1_D34_75 [spine]: initial 4.98e-05
- CaM_Ca3_CaNAB_Ca4_PP1_D34_137 [spine]: initial 0.0312
- CaM_Ca3_CaNAB_Ca4_PP1_D34_75_137 [spine]: initial 7.36e-06
- CaM_Ca3_CaNAB_Ca4_I1_p [spine]: initial 2.15e-06
- CaM_Ca3_CaNAB_Ca4_PP1_I1_p [spine]: initial 0.00561
- CaM_Ca3_CaNAB_Ca4_CK1p [spine]: initial 0.00304
- CaM_Ca4_CaNAB_Ca4 [spine]: initial 0
- CaM_Ca4_CaNAB_Ca4_D34 [spine]: initial 0.017
- CaM_Ca4_CaNAB_Ca4_D34_75 [spine]: initial 3.72e-06
- CaM_Ca4_CaNAB_Ca4_D34_137 [spine]: initial 0.00233
- CaM_Ca4_CaNAB_Ca4_D34_75_137 [spine]: initial 5.5e-07
- CaM_Ca4_CaNAB_Ca4_PP1_D34 [spine]: initial 0.000756
- CaM_Ca4_CaNAB_Ca4_PP1_D34_75 [spine]: initial 1.65e-07
- CaM_Ca4_CaNAB_Ca4_PP1_D34_137 [spine]: initial 3.19e-05
- CaM_Ca4_CaNAB_Ca4_PP1_D34_75_137 [spine]: initial 7.53e-09
- CaM_Ca4_CaNAB_Ca4_I1_p [spine]: initial 1.61e-07
- CaM_Ca4_CaNAB_Ca4_PP1_I1_p [spine]: initial 0.00042
- CaM_Ca4_CaNAB_Ca4_CK1p [spine]: initial 0.000227
- tot_CaM_CAMKII [spine]: initial 0
- tot_CaM_CAMKII_CaMKII_CaM [spine]: initial 4.88e-07
- tot_CaM_CAMKII_CaMKII_Thr286 [spine]: initial 5.54e-05
- tot_autonomous_CaMKII_CaMKII_CaM [spine]: initial 5.69e-06
- tot_autonomous_CaMKII_CaMKII_Thr286 [spine]: initial 0.000645
- CaMKII_act_GluR_845p [spine]: initial 2e-05
- CaMKII_act_GluR_I_845p [spine]: initial 0.00018
- CK1p_D [spine]: initial 0.191
- CK1p_D34 [spine]: initial 5.9e-05
- CK1p_D75 [spine]: initial 0.0543
- CK1p_D34_75 [spine]: initial 1.29e-08
- CK1p_CDK5 [spine]: initial 0.0155
- CDK5p_D [spine]: initial 0.601
- CDK5p_D34 [spine]: initial 0.000185
- CDK5p_D137 [spine]: initial 0.0235
- CDK5p_D34_137 [spine]: initial 7.82e-06
- PP2C_D137 [spine]: initial 0.574
- PP2C_D34_137 [spine]: initial 0.000191
- PP2C_D75_137 [spine]: initial 0.163
- PP2C_D34_75_137 [spine]: initial 4.5e-08
- Gs_GTP [spine]: initial 0
- Ca [spine]: fixed
- PP2A_B1 [spine]: initial 0
- PP2A_B1_2Ca [spine]: initial 0
- PP2A_B2p [spine]: initial 0
- PP2A_B2 [spine]: initial 0
- IR [spine]: initial 0

Reactions
1. PKA_act_I1_formation: PKA_act [spine] + I1 [spine] <=> PKA_act_I1 [spine]
   rate = spine * (kf_enz(kcat_PKA_act_I1, KM_PKA_act_I1) * PKA_act * I1 - kb_enz(kcat_PKA_act_I1) * PKA_act_I1)
2. PKA_act_I1_p_release: PKA_act_I1 [spine] => PKA_act [spine] + I1_p [spine]
   rate = spine * kcat_PKA_act_I1 * PKA_act_I1
3. PKA_act_PP2A_formation: PKA_act [spine] + PP2A [spine] <=> PKA_act_PP2A [spine]
   rate = spine * (kf_enz(kcat_PKA_act_PP2A, KM_PKA_act_PP2A) * PKA_act * PP2A - kb_enz(kcat_PKA_act_PP2A) * PKA_act_PP2A)
4. PKA_act_PP2A_p_release: PKA_act_PP2A [spine] => PKA_act [spine] + PP2A_p [spine]
   rate = spine * kcat_PKA_act_PP2A * PKA_act_PP2A
5. PKA_act_D_formation: PKA_act [spine] + D [spine] <=> PKA_act_D [spine]
   rate = spine * (kf_enz(kcat_PKA_act_D, KM_PKA_act_D) * PKA_act * D - kb_enz(kcat_PKA_act_D) * PKA_act_D)
6. PKA_act_D34_release: PKA_act_D [spine] => PKA_act [spine] + D34 [spine]
   rate = spine * kcat_PKA_act_D * PKA_act_D
7. PKA_act_D137_formation: PKA_act [spine] + D137 [spine] <=> PKA_act_D137 [spine]
   rate = spine * (kf_enz(kcat_PKA_act_D137, KM_PKA_act_D137) * PKA_act * D137 - kb_enz(kcat_PKA_act_D137) * PKA_act_D137)
8. PKA_act_D34_137_release: PKA_act_D137 [spine] => PKA_act [spine] + D34_137 [spine]
   rate = spine * kcat_PKA_act_D137 * PKA_act_D137
9. PKA_act_GluR_formation: PKA_act [spine] + GluR [spine] <=> PKA_act_GluR [spine]
   rate = spine * (kf_enz(kcat_PKA_act_GluR, KM_PKA_act_GluR) * PKA_act * GluR - kb_enz(kcat_PKA_act_GluR) * PKA_act_GluR)
10. PKA_act_GluR_845p_release: PKA_act_GluR [spine] => PKA_act [spine] + GluR_845p [spine]
   rate = spine * kcat_PKA_act_GluR * PKA_act_GluR
11. PKA_act_GluR_I_formation: PKA_act [spine] + GluR_I [spine] <=> PKA_act_GluR_I [spine]
   rate = spine * (kf_enz(kcat_PKA_act_GluR_I, KM_PKA_act_GluR_I) * PKA_act * GluR_I - kb_enz(kcat_PKA_act_GluR_I) * PKA_act_GluR_I)
12. PKA_act_GluR_I_845p_release: PKA_act_GluR_I [spine] => PKA_act [spine] + GluR_I_845p [spine]
   rate = spine * kcat_PKA_act_GluR_I * PKA_act_GluR_I
13. PKA_act_PDE_formation: PKA_act [spine] + PDE2 [spine] <=> PKA_act_PDE2 [spine]
   rate = spine * (kf_enz(kcat_PKA_act_PDE2, KM_PKA_act_PDE2) * PKA_act * PDE2 - kb_enz(kcat_PKA_act_PDE2) * PKA_act_PDE2)
14. PKA_act_PDE2_p_release: PKA_act_PDE2 [spine] => PKA_act [spine] + PDE2_p [spine]
   rate = spine * kcat_PKA_act_PDE2 * PKA_act_PDE2
15. PDE1_cAMP_formation: PDE1 [spine] + cAMP [spine] <=> PDE1_cAMP [spine]
   rate = spine * (kf_enz(kcat_PDE1_cAMP, KM_PDE1_cAMP) * PDE1 * cAMP - kb_enz(kcat_PDE1_cAMP) * PDE1_cAMP)
16. PDE1_AMP_release: PDE1_cAMP [spine] => PDE1 [spine] + cAMP [spine]
   rate = spine * kcat_PDE1_cAMP * PDE1_cAMP
17. PDE1_CaM_cAMP_formation: PDE1_CaM [spine] + cAMP [spine] <=> PDE1_CaM_cAMP [spine]
   rate = spine * (kf_enz(kcat_PDE1_CaM_cAMP, KM_PDE1_CaM_cAMP) * PDE1_CaM * cAMP - kb_enz(kcat_PDE1_CaM_cAMP) * PDE1_CaM_cAMP)
18. PDE1_CaM_AMP_release: PDE1_CaM_cAMP [spine] => PDE1_CaM [spine] + cAMP [spine]
   rate = spine * kcat_PDE1_CaM_cAMP * PDE1_CaM_cAMP
19. PDE2_cAMP_formation: PDE2 [spine] + cAMP [spine] <=> PDE2_cAMP [spine]
   rate = spine * (kf_enz(kcat_PDE2_cAMP, KM_PDE2_cAMP) * PDE2 * cAMP - kb_enz(kcat_PDE2_cAMP) * PDE2_cAMP)
20. PDE2_AMP_release: PDE2_cAMP [spine] => PDE2 [spine] + cAMP [spine]
   rate = spine * kcat_PDE2_cAMP * PDE2_cAMP
21. PDE2_p_cAMP_formation: PDE2_p [spine] + cAMP [spine] <=> PDE2_p_cAMP [spine]
   rate = spine * (kf_enz(kcat_PDE2_p_cAMP, KM_PDE2_p_cAMP) * PDE2_p * cAMP - kb_enz(kcat_PDE2_p_cAMP) * PDE2_p_cAMP)
22. PDE2_p_AMP_release: PDE2_p_cAMP [spine] => PDE2_p [spine] + cAMP [spine]
   rate = spine * kcat_PDE2_p_cAMP * PDE2_p_cAMP
23. PP1_act_CaMKII_Thr286p_CaM_formation: PP1_act [spine] + CaMKII_Thr286p_CaM [spine] <=> PP1_act_CaMKII_Thr286p_CaM [spine]
   rate = spine * (kf_enz(kcat_PP1_act_CaMKII_Thr286p_CaM, KM_PP1_act_CaMKII_Thr286p_CaM) * PP1_act * CaMKII_Thr286p_CaM - kb_enz(kcat_PP1_act_CaMKII_Thr286p_CaM) * PP1_act_CaMKII_Thr286p_CaM)
24. PP1_act_CaMKII_CaM_release: PP1_act_CaMKII_Thr286p_CaM [spine] => PP1_act [spine] + CaMKII_CaM [spine]
   rate = spine * kcat_PP1_act_CaMKII_Thr286p_CaM * PP1_act_CaMKII_Thr286p_CaM
25. PP1_act_CaMKII_Thr286_formation: PP1_act [spine] + CaMKII_Thr286 [spine] <=> PP1_act_CaMKII_Thr286 [spine]
   rate = spine * (kf_enz(kcat_PP1_act_CaMKII_Thr286, KM_PP1_act_CaMKII_Thr286) * PP1_act * CaMKII_Thr286 - kb_enz(kcat_PP1_act_CaMKII_Thr286) * PP1_act_CaMKII_Thr286)
26. PP1_act_CaMKII_release: PP1_act_CaMKII_Thr286 [spine] => PP1_act [spine] + CaMKII [spine]
   rate = spine * kcat_PP1_act_CaMKII_Thr286 * PP1_act_CaMKII_Thr286
27. PP1_act_CaMKII_Thr286_305_formation: PP1_act [spine] + CaMKII_Thr286_305 [spine] <=> PP1_act_CaMKII_Thr286_305 [spine]
   rate = spine * (kf_enz(kcat_PP1_act_CaMKII_Thr286_305, KM_PP1_act_CaMKII_Thr286_305) * PP1_act * CaMKII_Thr286_305 - kb_enz(kcat_PP1_act_CaMKII_Thr286_305) * PP1_act_CaMKII_Thr286_305)
28. PP1_act_CaMKII_Thr286_release: PP1_act_CaMKII_Thr286_305 [spine] => PP1_act [spine] + CaMKII_Thr286 [spine]
   rate = spine * kcat_PP1_act_CaMKII_Thr286_305 * PP1_act_CaMKII_Thr286_305
29. PP1_act_CaMKII_Thr306_formation: PP1_act [spine] + CaMKII_Thr306 [spine] <=> PP1_act_CaMKII_Thr306 [spine]
   rate = spine * (kf_enz(kcat_PP1_act_CaMKII_Thr306, KM_PP1_act_CaMKII_Thr306) * PP1_act * CaMKII_Thr306 - kb_enz(kcat_PP1_act_CaMKII_Thr306) * PP1_act_CaMKII_Thr306)
30. PP1_act_GluR_831p_845p_formation: PP1_act [spine] + GluR_831p_845p [spine] <=> PP1_act_GluR_831p_845p [spine]
   rate = spine * (kf_enz(kcat_PP1_act_GluR_831p_845p, KM_PP1_act_GluR_831p_845p) * PP1_act * GluR_831p_845p - kb_enz(kcat_PP1_act_GluR_831p_845p) * PP1_act_GluR_831p_845p)
31. PP1_act_GluR_845p_release: PP1_act_GluR_831p_845p [spine] => PP1_act [spine] + GluR_845p [spine]
   rate = spine * kcat_PP1_act_GluR_831p_845p * PP1_act_GluR_831p_845p
32. PP1_act_GluR_845p_formation: PP1_act [spine] + GluR_845p [spine] <=> PP1_act_GluR_845p [spine]
   rate = spine * (kf_enz(kcat_PP1_act_GluR_845p, KM_PP1_act_GluR_845p) * PP1_act * GluR_845p - kb_enz(kcat_PP1_act_GluR_845p) * PP1_act_GluR_845p)
33. PP1_act_GluR_release: PP1_act_GluR_845p [spine] => PP1_act [spine] + GluR [spine]
   rate = spine * kcat_PP1_act_GluR_845p * PP1_act_GluR_845p
34. PP1_act_GluR_I_831p_845p_formation: PP1_act [spine] + GluR_I_831p_845p [spine] <=> PP1_act_GluR_I_831p_845p [spine]
   rate = spine * (kf_enz(kcat_PP1_act_GluR_I_831p_845p, KM_PP1_act_GluR_I_831p_845p) * PP1_act * GluR_I_831p_845p - kb_enz(kcat_PP1_act_GluR_I_831p_845p) * PP1_act_GluR_I_831p_845p)
35. PP1_act_GluR_I_845p_formation: PP1_act [spine] + GluR_I_845p [spine] <=> PP1_act_GluR_I_845p [spine]
   rate = spine * (kf_enz(kcat_PP1_act_GluR_I_845p, KM_PP1_act_GluR_I_845p) * PP1_act * GluR_I_845p - kb_enz(kcat_PP1_act_GluR_I_845p) * PP1_act_GluR_I_845p)
36. PP1_act_GluR_I_release: PP1_act_GluR_I_845p [spine] => PP1_act [spine] + GluR_I [spine]
   rate = spine * kcat_PP1_act_GluR_I_845p * PP1_act_GluR_I_845p
37. PP2A_PKA_D75_formation: PP2A_PKA [spine] + D75 [spine] <=> PP2A_PKA_D75 [spine]
   rate = spine * (kf_enz(kcat_PP2A_PKA_D75, KM_PP2A_PKA_D75) * PP2A_PKA * D75 - kb_enz(kcat_PP2A_PKA_D75) * PP2A_PKA_D75)
38. PP2A_PKA_D_release: PP2A_PKA_D75 [spine] => PP2A_PKA [spine] + D [spine]
   rate = spine * kcat_PP2A_PKA_D75 * PP2A_PKA_D75
39. PP2A_PKA_D34_75_formation: PP2A_PKA [spine] + D34_75 [spine] <=> PP2A_PKA_D34_75 [spine]
   rate = spine * (kf_enz(kcat_PP2A_PKA_D34_75, KM_PP2A_PKA_D34_75) * PP2A_PKA * D34_75 - kb_enz(kcat_PP2A_PKA_D34_75) * PP2A_PKA_D34_75)
40. PP2A_PKA_D34_release: PP2A_PKA_D34_75 [spine] => PP2A_PKA [spine] + D34 [spine]
   rate = spine * kcat_PP2A_PKA_D34_75 * PP2A_PKA_D34_75
41. PP2A_PKA_D75_137_formation: PP2A_PKA [spine] + D75_137 [spine] <=> PP2A_PKA_D75_137 [spine]
   rate = spine * (kf_enz(kcat_PP2A_PKA_D75_137, KM_PP2A_PKA_D75_137) * PP2A_PKA * D75_137 - kb_enz(kcat_PP2A_PKA_D75_137) * PP2A_PKA_D75_137)
42. PP2A_PKA_D137_release: PP2A_PKA_D75_137 [spine] => PP2A_PKA [spine] + D137 [spine]
   rate = spine * kcat_PP2A_PKA_D75_137 * PP2A_PKA_D75_137
43. PP2A_PKA_D34_75_137_formation: PP2A_PKA [spine] + D34_75_137 [spine] <=> PP2A_PKA_D34_75_137 [spine]
   rate = spine * (kf_enz(kcat_PP2A_PKA_D34_75_137, KM_PP2A_PKA_D34_75_137) * PP2A_PKA * D34_75_137 - kb_enz(kcat_PP2A_PKA_D34_75_137) * PP2A_PKA_D34_75_137)
44. PP2A_PKA_D34_137_release: PP2A_PKA_D34_75_137 [spine] => PP2A_PKA [spine] + D34_137 [spine]
   rate = spine * kcat_PP2A_PKA_D34_75_137 * PP2A_PKA_D34_75_137
45. PP2A_PKA_GluR_831p_845p_formation: PP2A_PKA [spine] + GluR_831p_845p [spine] <=> PP2A_PKA_GluR_831p_845p [spine]
   rate = spine * (kf_enz(kcat_PP2A_PKA_GluR_831p_845p, KM_PP2A_PKA_GluR_831p_845p) * PP2A_PKA * GluR_831p_845p - kb_enz(kcat_PP2A_PKA_GluR_831p_845p) * PP2A_PKA_GluR_831p_845p)
46. PP2A_PKA_GluR_845p_release: PP2A_PKA_GluR_831p_845p [spine] => PP2A_PKA [spine] + GluR_845p [spine]
   rate = spine * kcat_PP2A_PKA_GluR_831p_845p * PP2A_PKA_GluR_831p_845p
47. PP2A_PKA_GluR_845p_formation: PP2A_PKA [spine] + GluR_845p [spine] <=> PP2A_PKA_GluR_845p [spine]
   rate = spine * (kf_enz(kcat_PP2A_PKA_GluR_845p, KM_PP2A_PKA_GluR_845p) * PP2A_PKA * GluR_845p - kb_enz(kcat_PP2A_PKA_GluR_845p) * PP2A_PKA_GluR_845p)
48. PP2A_PKA_GluR_release: PP2A_PKA_GluR_845p [spine] => PP2A_PKA [spine] + GluR [spine]
   rate = spine * kcat_PP2A_PKA_GluR_845p * PP2A_PKA_GluR_845p
49. PP2A_PKA_GluR_I_831p_845p_formation: PP2A_PKA [spine] + GluR_I_831p_845p [spine] <=> PP2A_PKA_GluR_I_831p_845p [spine]
   rate = spine * (kf_enz(kcat_PP2A_PKA_GluR_I_831p_845p, KM_PP2A_PKA_GluR_I_831p_845p) * PP2A_PKA * GluR_I_831p_845p - kb_enz(kcat_PP2A_PKA_GluR_I_831p_845p) * PP2A_PKA_GluR_I_831p_845p)
50. PP2A_PKA_GluR_I_845p_release: PP2A_PKA_GluR_I_831p_845p [spine] => PP2A_PKA [spine] + GluR_I_845p [spine]
   rate = spine * kcat_PP2A_PKA_GluR_I_831p_845p * PP2A_PKA_GluR_I_831p_845p
51. PP2A_PKA_GluR_I_845p_formation: PP2A_PKA [spine] + GluR_I_845p [spine] <=> PP2A_PKA_GluR_I_845p [spine]
   rate = spine * (kf_enz(kcat_PP2A_PKA_GluR_I_845p, KM_PP2A_PKA_GluR_I_845p) * PP2A_PKA * GluR_I_845p - kb_enz(kcat_PP2A_PKA_GluR_I_845p) * PP2A_PKA_GluR_I_845p)
52. PP2A_PKA_GluR_I_release: PP2A_PKA_GluR_I_845p [spine] => PP2A_PKA [spine] + GluR_I [spine]
   rate = spine * kcat_PP2A_PKA_GluR_I_845p * PP2A_PKA_GluR_I_845p
53. PP2A_Ca_D75_formation: PP2A_Ca [spine] + D75 [spine] <=> PP2A_Ca_D75 [spine]
   rate = spine * (kf_enz(kcat_PP2A_Ca_D75, KM_PP2A_Ca_D75) * PP2A_Ca * D75 - kb_enz(kcat_PP2A_Ca_D75) * PP2A_Ca_D75)
54. PP2A_Ca_D_release: PP2A_Ca_D75 [spine] => PP2A_Ca [spine] + D [spine]
   rate = spine * kcat_PP2A_Ca_D75 * PP2A_Ca_D75
55. PP2A_Ca_D34_75_formation: PP2A_Ca [spine] + D34_75 [spine] <=> PP2A_Ca_D34_75 [spine]
   rate = spine * (kf_enz(kcat_PP2A_Ca_D34_75, KM_PP2A_Ca_D34_75) * PP2A_Ca * D34_75 - kb_enz(kcat_PP2A_Ca_D34_75) * PP2A_Ca_D34_75)
56. PP2A_Ca_D34_release: PP2A_Ca_D34_75 [spine] => PP2A_Ca [spine] + D34 [spine]
   rate = spine * kcat_PP2A_Ca_D34_75 * PP2A_Ca_D34_75
57. PP2A_Ca_D75_137_formation: PP2A_Ca [spine] + D75_137 [spine] <=> PP2A_Ca_D75_137 [spine]
   rate = spine * (kf_enz(kcat_PP2A_Ca_D75_137, KM_PP2A_Ca_D75_137) * PP2A_Ca * D75_137 - kb_enz(kcat_PP2A_Ca_D75_137) * PP2A_Ca_D75_137)
58. PP2A_Ca_D137_release: PP2A_Ca_D75_137 [spine] => PP2A_Ca [spine] + D137 [spine]
   rate = spine * kcat_PP2A_Ca_D75_137 * PP2A_Ca_D75_137
59. PP2A_Ca_D34_75_137_formation: PP2A_Ca [spine] + D34_75_137 [spine] <=> PP2A_Ca_D34_75_137 [spine]
   rate = spine * (kf_enz(kcat_PP2A_Ca_D34_75_137, KM_PP2A_Ca_D34_75_137) * PP2A_Ca * D34_75_137 - kb_enz(kcat_PP2A_Ca_D34_75_137) * PP2A_Ca_D34_75_137)
60. PP2A_Ca_D34_137_release: PP2A_Ca_D34_75_137 [spine] => PP2A_Ca [spine] + D34_137 [spine]
   rate = spine * kcat_PP2A_Ca_D34_75_137 * PP2A_Ca_D34_75_137
61. PP2A_Ca_GluR_831p_845p_formation: PP2A_Ca [spine] + GluR_831p_845p [spine] <=> PP2A_Ca_GluR_831p_845p [spine]
   rate = spine * (kf_enz(kcat_PP2A_Ca_GluR_831p_845p, KM_PP2A_Ca_GluR_831p_845p) * PP2A_Ca * GluR_831p_845p - kb_enz(kcat_PP2A_Ca_GluR_831p_845p) * PP2A_Ca_GluR_831p_845p)
62. PP2A_Ca_GluR_845p_release: PP2A_Ca_GluR_831p_845p [spine] => PP2A_Ca [spine] + GluR_845p [spine]
   rate = spine * kcat_PP2A_Ca_GluR_831p_845p * PP2A_Ca_GluR_831p_845p
63. PP2A_Ca_GluR_845p_formation: PP2A_Ca [spine] + GluR_845p [spine] <=> PP2A_Ca_GluR_845p [spine]
   rate = spine * (kf_enz(kcat_PP2A_Ca_GluR_845p, KM_PP2A_Ca_GluR_845p) * PP2A_Ca * GluR_845p - kb_enz(kcat_PP2A_Ca_GluR_845p) * PP2A_Ca_GluR_845p)
64. PP2A_Ca_GluR_release: PP2A_Ca_GluR_845p [spine] => PP2A_Ca [spine] + GluR [spine]
   rate = spine * kcat_PP2A_Ca_GluR_845p * PP2A_Ca_GluR_845p
65. PP2A_Ca_GluR_I_831p_845p_formation: PP2A_Ca [spine] + GluR_I_831p_845p [spine] <=> PP2A_Ca_GluR_I_831p_845p [spine]
   rate = spine * (kf_enz(kcat_PP2A_Ca_GluR_I_831p_845p, KM_PP2A_Ca_GluR_I_831p_845p) * PP2A_Ca * GluR_I_831p_845p - kb_enz(kcat_PP2A_Ca_GluR_I_831p_845p) * PP2A_Ca_GluR_I_831p_845p)
66. PP2A_Ca_GluR_I_845p_release: PP2A_Ca_GluR_I_831p_845p [spine] => PP2A_Ca [spine] + GluR_I_845p [spine]
   rate = spine * kcat_PP2A_Ca_GluR_I_831p_845p * PP2A_Ca_GluR_I_831p_845p